Reaction: 2-hydroxyglutarate (MNXM1101251) + FAD (MNXM1364149) = FADH2 (MNXM1105762) + 2-oxoglutarate (MNXM1368744) + 2 H(+) (MNXM1)
Mass and charge balanced.
Compounds:
- 2-hydroxyglutarate (MNXM1101251; chebi:11596), C5H6O5, charge -2, SMILES O=C([O-])CCC(O)C(=O)[O-]
- FAD (MNXM1364149; chebi:57692), C27H33N9O15P2, charge 0, SMILES CC1=CC2=C(C=C1C)N(C[C@H](O)[C@H](O)[C@H](O)COP(=O)(O)OP(=O)(O)OC[C@H]1O[C@@H](N3C=NC4=C3N=CN=C4N)[C@H](O)[C@@H]1O)C1=NC(=O)NC(=O)C1=N2
- FADH2 (MNXM1105762; chebi:58307), C27H33N9O15P2, charge -2, SMILES CC1=CC2=C(C=C1C)N(C[C@H](O)[C@H](O)[C@H](O)COP(=O)([O-])OP(=O)([O-])OC[C@H]1O[C@@H](N3C=NC4=C3N=CN=C4N)[C@H](O)[C@@H]1O)C1=C(N2)C(=O)NC(=O)N1
- 2-oxoglutarate (MNXM1368744; chebi:16810), C5H4O5, charge -2, SMILES O=C([O-])CCC(=O)C(=O)[O-]
- H(+) (MNXM1; mnx:PROTON), H, charge 1, SMILES [H+]

The same reaction in each source database:
- BiGG: 2-Oxoglutarate + Flavin adenine dinucleotide reduced = Flavin adenine dinucleotide oxidized + 2-Hydroxyglutarate
- KEGG: 2-Hydroxyglutarate + FAD <=> 2-Oxoglutarate + FADH2
- MetaCyc: 2-hydroxyglutarate + FAD + H+ = 2-oxoglutarate + FADH2
- Rhea: 2-hydroxyglutarate + FAD + H(+) = FADH2 + 2-oxoglutarate
- ModelSEED: FAD + 2-Hydroxyglutarate = 2-Oxoglutarate + FADH2
- ModelSEED: FAD + 2-HYDROXYGLUTARIC_ACID = 2-Oxoglutarate + FADH2
- VMH: 2-Oxoglutarate + Flavin adenine dinucleotide reduced => Flavin adenine dinucleotide oxidized + 2-Hydroxyglutarate

Names: Hydroxyglutarate dehydrogenase, ferrocytochrome c dependent; 2-Hydroxyglutarate:(acceptor) 2-oxidoreductase; 2-hydroxyglutarate:(acceptor) 2-oxidoreductase; R03534; L-2-hydroxyglutarate dehydrogenase
EC numbers: 1.1.99.2 (L-2-hydroxyglutarate dehydrogenase)
Source identifiers: BiGG HGDH_m, BiGG HGDm, KEGG R03534, MetaCyc RXN-14103, Rhea 25261, ModelSEED rxn02519, ModelSEED rxn43543, VMH HMR_0718
MetaNetX MNXR192596
